Organism: Azobacteroides pseudotrichonymphae genomovar. CFP2

Sub-pathway: AMP from ADP
Step 1 of 1: Adenylate kinase, gene adk (CFPG_466), UniProt B6YRA7, EC 2.7.4.3
  AMP + ATP = 2 ADP [RHEA:12973]
  Location: Cytoplasm
  Function: Catalyzes the reversible transfer of the terminal phosphate group between ATP and AMP. Plays an important role in cellular energy homeostasis and in adenine nucleotide metabolism.
  Evidence for the pathway: by sequence model

Pathway: AMP biosynthesis via salvage pathway (purine metabolism) in Azobacteroides pseudotrichonymphae genomovar. CFP2.
